QacR - Corynebacteriaceae
Corynebacteriaceae, RegPrecise 3

Biological process: Drug resistance
Regulator family: TetR
Regulator type: Transcription factor
Regulation mode: repressor
Genomes: Corynebacterium glutamicum ATCC 13032 (3 genes); Corynebacterium diphtheriae NCTC 13129 (2 genes); Corynebacterium urealyticum DSM 7109 (2 genes); Corynebacterium aurimucosum ATCC 700975 (1 genes); Corynebacterium amycolatum SK46 (2 genes)
Most common sites: GTAACTGTACCGACCATTCGTTACAGTTAC, GAAACTGTAACGAACGTTCGGTATTGTTTC, ATAACTACACCATCCATCCGGTACACTTAC, GAAACTGTAACGACCGTTCGCTATAGTTTC, GTAACTAAACCGAACGTTCGTTACAGTTAC

Regulated gene orthologs, most conserved first:
- qacA (Antiseptic resistance protein): 5 of 5 genomes (cg2893, DIP1941, cur_0020, cauri_2196, CORAM0001_0553)
- qacR (Drugs resistance transcriptional regulator protein QacR, TetR family): 4 of 5 genomes (cg2894, DIP1942, cur_0019, CORAM0001_0552)
- qacX (Predicted permease): 1 of 5 genomes (cg2895)
